1,2 diacylglycerol (S. typhimurium) (cpd29706) in ModelSEED biochemistry

formula C1752H3330O250, charge 0

BiGG 12dgr2_ST

Formed in:
- 2 ATP + 2 UDP-glucose + UDP-N-acetylglucosamine + 2 UDP-galactose + kdo2-lipid a + 3 ADP-L-glycero-D-manno-heptose + undecaprenyl phosphate-4-amino-4-deoxy-L-arabinose + 0.04 Phosphatidylethanolamine (S. typhimurium) <=> 5 ADP + 5 UDP + 9 H+ + di-trans,poly-cis-Undecaprenyl phosphate + 0.04 1,2 diacylglycerol (S. typhimurium) + lipopolysaccharide core in salmonella (rxn30492)
- H2O + 0.02 Phosphatidate (S. typhimurium) <=> Phosphate + 0.02 1,2 diacylglycerol (S. typhimurium) (rxn30510)
Consumed in:
- ATP + 0.02 1,2 diacylglycerol (S. typhimurium) <=> ADP + H+ + 0.02 Phosphatidate (S. typhimurium) (rxn30475)